3-hydroxybenzyl alcohol + O2 = 3-hydroxybenzaldehyde + H2O2
Rhea reaction RHEA:80447

Left side:
- 3-hydroxybenzyl alcohol: CHEBI:17069; formula C7H8O2, charge 0; SMILES OCc1cccc(O)c1
- O2 [dioxygen]: CHEBI:15379; formula O2, charge 0; SMILES O=O
Right side:
- 3-hydroxybenzaldehyde: CHEBI:16207; formula C7H6O2, charge 0; SMILES O=Cc1cccc(O)c1
- H2O2 [hydrogen peroxide]: CHEBI:16240; formula H2O2, charge 0; SMILES OO
Reaction SMILES (left to right): OCC1=CC(O)=CC=C1.O=O>>[H]C(=O)C1=CC(O)=CC=C1.[H]OO[H]
Status: approved, chemically balanced.
Gene Ontology function: GO:0047682 aryl-alcohol oxidase activity
Specific form of: an aromatic primary alcohol + O2 = an aromatic aldehyde + H2O2 (RHEA:17541)

Literature: PMID:10809692
